Pathway figure: Ferroptosis: molecular mechanisms and health implications
Paper: Ferroptosis: molecular mechanisms and health implications. Daolin Tang, et al. Cell Res. 2021 Feb;31(2):107-125. PMC8026611, F5
Automatic matches of the figure's words to Homo sapiens gene names (unchecked): NFE2L2, KEAP1, GSR, SLC7A11, GSS, GCLM, GCLC, MAF, GPX4, ALDH3A1, HMOX1, MT1G, FTL, FTH1, FECH, SLC40A1

Caption: a Under normal conditions, a low level of NFE2L2 is primarily maintained by KEAP1-mediated proteasomal degradation. b Following ferroptosis stress, the NFE2L2 protein is stabilized and initiates a multi-step activation pathway, including nuclear translocation, heterodimerization with its partner MAF protein, recruitment of transcription coactivators and subsequent binding to the antioxidant response element (ARE) of the target gene promoter. SQSTM1 can stabilize NFE2L2 by inactivating KEAP1 through autophagic degradation.
